# ALG1L2
Organism: Homo sapiens
Identifier: C9J202
Protein name: Putative glycosyltransferase ALG1L2

Regulation collected from pathway and interaction resources:
1. AR (Androgen receptor) regulates transcription of ALG1L2 [HTRIdb; PMID 20610535]
2. E2F4 (Transcription factor E2F4) regulates transcription of ALG1L2 [HTRIdb; PMID 17531812]

Intercellular roles and location: intracellular